Organism: Mus musculus

Receptors in cell-cell communication lists:
- Prlhr (Prolactin-releasing peptide receptor): listed by OmniPath ligrecextra; stimulation; PMID 11030716, 9607765, 10475064, 12606605

Ligand: G3UWC3